Pathway figure: Cigarette Smoke Induces Cellular Senescence
Paper: Cigarette Smoke Induces Cellular Senescence. Toru Nyunoya, et al. Am J Respir Cell Mol Biol. 2006 Dec;35(6):681-688. PMC2643295, F6

Caption: A proposed pathway for CSE-induced cellular senescence. Repeated exposure to CSE activates both the p53 and p16 pathways. Both pathways likely contribute to a senescent phenotype, including cell cycle arrest, an increase in SA β-gal activity, and a flat and enlarged cellular morphology.
